Pathway figure: Regulation of inflammatory arachidonic acid (AA) derivatives after Leishmania infantum or Leishmania donovani infections
Paper: Inflammatory and Pro-resolving Lipids in Trypanosomatid Infections: A Key to Understanding Parasite Control. Rodrigo A. López-Muñoz, et al. Front Microbiol. 2018;9:1961. PMC6113562, FIGURE 3
Possible Homo sapiens genes, matched automatically to the figure's text: FAR2, TLR2, NAT2

Caption: Overview of the regulation of inflammatory arachidonic acid (AA) derivatives after Leishmania infantum or Leishmania donovani infections. Visceral leishmaniasis causative parasites (L. infantum and L. donovani) induce the production of AA derivatives with opposite roles, depending of the Leishmania species. L. infantum infection (right panel) induce the release of TNF-α, IL-12, MCP-1 and PGE2 from macrophages. PGE2, in turn, induce the production of NO•, enhancing parasite killing. In contrast, L. donovani (left panel) increase the production of PGE2 by magrophages, through the activation of the PI3K pathway and the NFAT2 transcription factor. This augmented PGE2 activates the EP2 receptor in macrophages, inducing the release of regulatory cytokines such as TGF-β and IL-10, thus impairing the immune response against the parasite.
